RHEA:80263: NK13650 D + L-aspartate + ATP = NK13650 C + ADP + phosphate + H(+)

Left side:
- NK13650 D [NK13650 D(2−)]: CHEBI:231318; formula C26H32N6O12, charge -2; SMILES COc1ccc(/C=C2\NC(=O)[C@H](CCCNC(N)=[NH2+])NC2=O)cc1OCC[C@H](NC(=O)C[C@](O)(CC(=O)[O-])C(=O)[O-])C(=O)[O-]
- L-aspartate [L-aspartate(1−)]: CHEBI:29991; formula C4H6NO4, charge -1; SMILES [NH3+][C@@H](CC(=O)[O-])C(=O)[O-]
- ATP [ATP(4−)]: CHEBI:30616; formula C10H12N5O13P3, charge -4; SMILES Nc1ncnc2c1ncn2[C@@H]1O[C@H](COP(=O)([O-])OP(=O)([O-])OP(=O)([O-])[O-])[C@@H](O)[C@H]1O
Right side:
- NK13650 C [NK13650 C(3−)]: CHEBI:231319; formula C30H36N7O15, charge -3; SMILES COc1ccc(/C=C2\NC(=O)[C@H](CCCNC(N)=[NH2+])NC2=O)cc1OCC[C@H](NC(=O)C[C@](O)(CC(=O)N[C@@H](CC(=O)[O-])C(=O)[O-])C(=O)[O-])C(=O)[O-]
- ADP [ADP(3−)]: CHEBI:456216; formula C10H12N5O10P2, charge -3; SMILES Nc1ncnc2c1ncn2[C@@H]1O[C@H](COP(=O)([O-])OP(=O)([O-])[O-])[C@@H](O)[C@H]1O
- phosphate [hydrogenphosphate]: CHEBI:43474; formula HO4P, charge -2; SMILES O=P([O-])([O-])O
- H(+) [hydron]: CHEBI:15378; formula H, charge 1; SMILES [H+]
Reaction SMILES (left to right): COC1=CC=C(/C=C2\NC(=O)[C@H](CCCNC(N)=[NH2+])NC2=O)C=C1OCC[C@H](NC(=O)C[C@](O)(CC(=O)[O-])C(=O)[O-])C(=O)[O-].[NH3+][C@@H](CC(=O)[O-])C(=O)[O-].NC1=NC=NC2=C1N=CN2[C@@H]1O[C@H](COP(=O)([O-])OP(=O)([O-])OP(=O)([O-])[O-])[C@@H](O)[C@H]1O>>COC1=CC=C(/C=C2\NC(=O)[C@H](CCCNC(N)=[NH2+])NC2=O)C=C1OCC[C@H](NC(=O)C[C@](O)(CC(=O)N[C@@H](CC(=O)[O-])C(=O)[O-])C(=O)[O-])C(=O)[O-].NC1=NC=NC2=C1N=CN2[C@@H]1O[C@H](COP(=O)([O-])OP(=O)([O-])[O-])[C@@H](O)[C@H]1O.O=P([O-])([O-])O.[H+]
Status: approved, chemically balanced.

Enzymes curated in Swiss-Prot (1 proteins, 1 organisms):
- Aspergillus thermomutatus (Neosartorya pseudofischeri): ankG, ATP-grasp enzyme ankG (A0A397HPF2; physiological direction left-to-right; experimental; PMID:36702957)

Literature: PMID:36702957
